A compound

Properties:
* Formula: C23H24O4
* Exact mass: 364.1675
* Mol weight: 364.43

Name of this compound: Bisphenol A dimethacrylate
KEGG compound C14345
Also called: 2,2-Di(4-methacryloxyphenyl)propane

Cross-references:
* CAS: 3253-39-2
* PubChem: 17395345
* ChEBI: 34579
* NIKKAJI: J208.649B
